Organism: Clostridium botulinum (strain Eklund 17B / Type B)

Sub-pathway: phosphatidylethanolamine from CDP-diacylglycerol
Step 2 of 2: Phosphatidylserine decarboxylase proenzyme, gene psd (CLL_A0050), UniProt B2THF2, EC 4.1.1.65
  a 1,2-diacyl-sn-glycero-3-phospho-L-serine + H(+) = a 1,2-diacyl-sn-glycero-3-phosphoethanolamine + CO2 [RHEA:20828]
  Cofactors: pyruvate
  Location: Cell membrane; Peripheral membrane protein
  Evidence for the pathway: by sequence model

Pathway: phosphatidylethanolamine biosynthesis (phospholipid metabolism) in Clostridium botulinum (strain Eklund 17B / Type B).
